Bax/Bcl-2 Cascade Is Regulated by the EGFR Pathway: Therapeutic Targeting of Non-Small Cell Lung Cancer
Bax/Bcl-2 Cascade Is Regulated by the EGFR Pathway: Therapeutic Targeting of Non-Small Cell Lung Cancer. Manzar Alam, et al. Front Oncol. 2022;12:869672. PMC8990771, F3

The proposed possible mechanism of small molecule inhibitors (SMIs)/phytochemicals in EGFR-mediated pathways along with Bax/Bcl-2 cascade in NSCLC cells. SMIs, small-molecule inhibitors. (This figure is adapted from Ref , ). This figure was drawn by ChemBioDraw.

Automatic matches of the figure's words to Homo sapiens gene names (unchecked): MTOR, EGF, EGFR, STAT3, BAX
